Caption: Proposed proanthocyanidin biosynthetic pathway in pinto bean seed coats. The multiple arrows indicate multiple steps and dashed arrows indicate speculative steps. The ovals indicate membrane transporters. PAL, phenylalanine ammonia lyase; C4H, cinnamate-4-hydrolase; 4CL, 4-coumarate-CoA ligase; CHS, chalcone synthase; CHR, chalcone reductase; CHI, chalcone isomerase; F3H, flavanone 3-hydroxylase; F3’H, flavonoid 3′-hydroxylase; F3’5’H, flavonoid 3′,5′-hydroxylase; DFR, dihydroflavonol reductase; ANS, anthocyanidin synthase; FLS, flavonol synthase; LAR, leucoanthocyanidin reductase; ANR, anthocyanidin reductase; ANS, anthocyanidin synthase; MATE, multidrug and toxic compound extrusion protein
Paper: Slow darkening of pinto bean seed coat is associated with significant metabolite and transcript differences related to proanthocyanidin biosynthesis. Kishor Duwadi, et al. BMC Genomics. 2018;19:260. PMC5903001, F2
Pathway figure: Proposed proanthocyanidin biosynthetic pathway in pinto bean seed coats
